Indapamide Predicted Metabolism Pathway new (PW176069)

Organism: Homo sapiens
Category: Metabolic

Description:
Metabolites of Indapamide are predicted with biotransformer.

Proteins:
Cytochrome P450 3A4 (CYP3A4, P08684)

Compounds and other labels in the diagram:
Indapamide; Liver

References:
PMID 35536252